2-hydroxyoctadecanoyl-CoA = heptadecanal + formyl-CoA
Rhea reaction RHEA:55196

Left side:
- 2-hydroxyoctadecanoyl-CoA [2-hydroxystearoyl-CoA(4−)]: CHEBI:74116; formula C39H66N7O18P3S, charge -4; SMILES CCCCCCCCCCCCCCCCC(O)C(=O)SCCNC(=O)CCNC(=O)[C@H](O)C(C)(C)COP(=O)([O-])OP(=O)([O-])OC[C@H]1O[C@@H](n2cnc3c(N)ncnc32)[C@H](O)[C@@H]1OP(=O)([O-])[O-]
Right side:
- heptadecanal: CHEBI:138631; formula C17H34O, charge 0; SMILES CCCCCCCCCCCCCCCCC=O
- formyl-CoA [formyl-CoA(4−)]: CHEBI:57376; formula C22H32N7O17P3S, charge -4; SMILES CC(C)(COP(=O)([O-])OP(=O)([O-])OC[C@H]1O[C@@H](n2cnc3c(N)ncnc32)[C@H](O)[C@@H]1OP(=O)([O-])[O-])[C@@H](O)C(=O)NCCC(=O)NCCSC=O
Reaction SMILES (left to right): CCCCCCCCCCCCCCCCC(O)C(=O)SCCNC(=O)CCNC(=O)[C@H](O)C(C)(C)COP(=O)([O-])OP(=O)([O-])OC[C@H]1O[C@@H](N2C=NC3=C2N=CN=C3N)[C@H](O)[C@@H]1OP(=O)([O-])[O-]>>[H]C(=O)CCCCCCCCCCCCCCCC.[H]C(=O)SCCNC(=O)CCNC(=O)[C@H](O)C(C)(C)COP(=O)([O-])OP(=O)([O-])OC[C@H]1O[C@@H](N2C=NC3=C2N=CN=C3N)[C@H](O)[C@@H]1OP(=O)([O-])[O-]
Status: approved, chemically balanced.

Enzymes curated in Swiss-Prot (10 proteins, 8 organisms):
- Homo sapiens (Human): HACL2, 2-hydroxyacyl-CoA lyase 2 (A1L0T0; physiological direction left-to-right; experimental; PMID:28289220); HACL1, 2-hydroxyacyl-CoA lyase 1 (Q9UJ83; physiological direction left-to-right; experimental; PMID:28289220)
- Mus musculus (Mouse): Hacl2, 2-hydroxyacyl-CoA lyase 2 (Q8BU33; physiological direction left-to-right; by similarity); Hacl1, 2-hydroxyacyl-CoA lyase 1 (Q9QXE0; physiological direction left-to-right; experimental; PMID:28629946)
- Bos taurus (Bovine): HACL2, 2-hydroxyacyl-CoA lyase 2 (A6QQT9; physiological direction left-to-right; by similarity)
- Caenorhabditis elegans: T26C12.1, 2-hydroxyacyl-CoA lyase 2 (O61856; physiological direction left-to-right; by similarity)
- Danio rerio (Zebrafish) (Brachydanio rerio): hacl2, 2-hydroxyacyl-CoA lyase 2 (Q6NV04; physiological direction left-to-right; by similarity)
- Dictyostelium discoideum (Social amoeba): hacl1, 2-hydroxyacyl-CoA lyase 1 (Q54DA9; physiological direction left-to-right; by similarity)
- Rattus norvegicus (Rat): Hacl1, 2-hydroxyacyl-CoA lyase 1 (Q8CHM7; physiological direction left-to-right; by similarity)
- Xenopus laevis (African clawed frog): hacl2, 2-hydroxyacyl-CoA lyase 2 (Q6DDK5; physiological direction left-to-right; by similarity)

Literature: PMID:28289220
